A mathematical model

Component S
  d(S)/dtime = rs * S * (1 - u + beta * epsilons * u) + alpha * u * rs * S * (1 - epsilons) - phi * S
Component M
  d(M)/dtime = rm * M * (1 - u + beta * epsilonm * u) + alpha * u * rm * M * (1 - epsilonm) - phi * M
Component phi
  phi = S * rs * (1 - u * (1 - (beta * epsilons + alpha * (1 - epsilons)))) + M * rm * (1 - u * (1 - (beta * epsilonm + alpha * (1 - epsilonm))))
Component kinetic_parameters
  values: alpha = 0.05 first order rate constant, u = 0.07 first order rate constant, beta = 0.3 first order rate constant, rm = 1.3 first order rate constant, epsilonm = 0.1 first order rate constant, rs = 1 first order rate constant, epsilons = 0.99 first order rate constant

This is Modelling the Evolutionary Dynamics of Mutator Phenotypes in Cancer (CellML model).

Publication: PMID 14583456

This is the original unchecked version of the model imported from the previous CellML model repository, 24-Jan-2006.
Eukaryotic cells tend to maintain stable genomes. When DNA is damaged, for example due to environmental agents or free radicals, checkpoint genes detect the damage, delay the cell cycle and then correct the damage. By contrast, cancers are genetically unstable. High mutation rates are connected to the fact that the checkpoint genes in cancerous cells are corrupted. An understanding of the evolutionary dynamics of mutator phenotypes and stable cell populations will allow insight into cancer development and also the possible therapeutic treatments.
Both genetic stability and instability can confer advantages and disadvantages for the cells. Stable replication ensures that the phenotype of the cell is maintained, and that deleterious mutations are avoided. However, the induction of checkpoints in stable cells can result in cell cycle arrest, which is a cost. Alternatively, an absence of checkpoints avoids cell cycle arrest, but it can result in deleterious mutations which reduce the overall fitness of the cell.
In the study described here, Komarova and Wodarz develop a mathematical model to analyse the dynamic interactions between stable and unstable cell populations (see below). A main aim was to gain a better understanding of how the extent of the DNA damage experienced by the tissue can influence the relative fitness of the mutator phenotypes. This in turn would lead to an improved understanding of the processes underlying cancer progression, and chemotherapeutic and radiation approaches to cancer treatment.
The model has been described here in CellML (the raw CellML description of the Komarova and Wodarz 2003 model can be downloaded in various formats as described in ).
The complete original paper reference is cited below:
Evolutionary Dynamics of Mutator Phenotypes in Cancer: Implications for Chemotherapy, Natalia L. Komarova and Dominik Wodarz, 2003,Cancer Research, 63, 6635-6642. PubMed ID: 14583456